Organism: Bos taurus
Type: enzyme
General function: Involved in nucleic acid binding

Associated metabolites:
trans-Aconitic acid; Zinc

Protein: Y-linked zinc finger protein (gene ZFY, UniProt A1XCL6, BMDBP01704, locus Xq34)